Curated chemical-gene interactions, Comparative Toxicogenomics Database
Organism: Homo sapiens

The compound results in decreased activity of protein:
- GSK3B (PMID 28734998)

Interactions in context:
- the compound inhibits the reaction [1,2-diacetylbenzene affects the phosphorylation of and results in increased activity of GSK3B protein] (PMID 28734998)
- the compound inhibits the reaction [1,2-diacetylbenzene results in increased phosphorylation of MAPT protein] (PMID 28734998)

Compound: 2-thio(3-iodobenzyl)-5-(1-pyridyl)-(1,3,4)oxadiazole (MeSH C529548)
